Left side:
- sn-glycero-3-phosphoethanolamine [2-ammonioethyl (2R)-2,3-dihydroxypropyl phosphate zwitterion]: CHEBI:143890; formula C5H14NO6P, charge 0; SMILES [NH3+]CCOP(=O)([O-])OC[C@H](O)CO
- an acyl-CoA [acyl-CoA(4−)]: CHEBI:58342; formula C22H31N7O17P3SR, charge -4; SMILES [1*]C(=O)SCCNC(=O)CCNC(=O)[C@H](O)C(C)(C)COP(=O)([O-])OP(=O)([O-])OC[C@H]1O[C@@H](n2cnc3c(N)ncnc32)[C@H](O)[C@@H]1OP(=O)([O-])[O-]
Right side:
- a 1-acyl-sn-glycero-3-phosphoethanolamine [1-acyl-sn-glycero-3-phosphoethanolamine zwitterion]: CHEBI:64381; formula C6H13NO7PR, charge 0; SMILES [1*]C(=O)OC[C@@H](O)COP(=O)([O-])OCC[NH3+]
- CoA [coenzyme A(4−)]: CHEBI:57287; formula C21H32N7O16P3S, charge -4; SMILES CC(C)(COP(=O)([O-])OP(=O)([O-])OC[C@H]1O[C@@H](n2cnc3c(N)ncnc32)[C@H](O)[C@@H]1OP(=O)([O-])[O-])[C@@H](O)C(=O)NCCC(=O)NCCS
Reaction SMILES (left to right): [NH3+]CCOP(=O)([O-])OC[C@H](O)CO.[1*]C(=O)SCCNC(=O)CCNC(=O)[C@H](O)C(C)(C)COP(=O)([O-])OP(=O)([O-])OC[C@H]1O[C@@H](N2C=NC3=C2N=CN=C3N)[C@H](O)[C@@H]1OP(=O)([O-])[O-]>>[1*]C(=O)OC[C@@H](O)COP(=O)([O-])OCC[NH3+].CC(C)(COP(=O)([O-])OP(=O)([O-])OC[C@H]1O[C@@H](N2C=NC3=C2N=CN=C3N)[C@H](O)[C@@H]1OP(=O)([O-])[O-])[C@@H](O)C(=O)NCCC(=O)NCCS
Status: preliminary, chemically balanced.

These participants make up RHEA:78107: sn-glycero-3-phosphoethanolamine + an acyl-CoA = a 1-acyl-sn-glycero-3-phosphoethanolamine + CoA
Specific form of: sn-glycero-3-phosphoethanolamine + an acyl-CoA = a monoacyl-sn-glycero-3-phosphoethanolamine + CoA (RHEA:62108)
